Organism: Homo sapiens
Assembly: Heterodimer

Components:
TICAM2 (TIR domain-containing adapter molecule 2, UniProt Q86XR7), 1 copy
TICAM1 (TIR domain-containing adapter molecule 1, UniProt Q8IUC6), 1 copy

Evidence: physical interaction evidence used in manual assertion (ECO:0000353); intact:EBI-526002
References: PMID 36865541, PMID 28461704, PMID 30853218, PMID 35979366

Complex: Triffosome complex
Complex Portal accession: CPX-10331
Also called: TRIF-TIRAP3 complex; TRIF-TIRP complex; TRIF-TRAM complex; PRVTIRB-TRAM complex

Supramolecular organizing centre (SMOC) thought to assemble in the endosome in response to activated TLR4(O00206) and TLR3(O15455) to facilitate the inducible expression of inflammatory genes. The triffosome is considered to complement myddosome (CPX-10281) activity, through an IRAK4 (Q9NWZ3) scaffold. Activates TRAF6 (Q9Y4K3) leading to prolonged NFKB1 and AP1 activity.

Gene Ontology: innate immune response (GO:0045087); lipopolysaccharide-mediated signaling pathway (GO:0031663); cytosol (GO:0005829); TRIF-dependent toll-like receptor 4 signaling pathway (GO:0035667)